Pathway: pectin degradation
Organism: Escherichia coli O127:H6 (strain E2348/69 / EPEC)

Class: Glycan metabolism

Sub-pathway: 2-dehydro-3-deoxy-D-gluconate from pectin
Step 4 of 5: 4-deoxy-L-threo-5-hexosulose-uronate ketol-isomerase, gene kduI (E2348C_3114), UniProt B7UHR2, EC 5.3.1.17
  5-dehydro-4-deoxy-D-glucuronate = 3-deoxy-D-glycero-2,5-hexodiulosonate [RHEA:23896]
  Cofactors: Zn(2+)
  Evidence for the pathway: by sequence model
